References for The Alkane 1-Monooxygenase (A1MO) Family (TC 9.B.450)
============================================================

Chai, J., G. Guo, S.M. McSweeney, J. Shanklin, and Q. Liu. (2023). Structural basis for enzymatic terminal C-H bond functionalization of alkanes. Nat Struct Mol Biol 30: 521-526.
Ruettinger, R.T., G.R. Griffith, and M.J. Coon. (1977). Characterization of the omega-hydroxylase of Pseudomonas oleovorans as a nonheme iron protein. Arch Biochem Biophys 183: 528-537.